EC 6.2.1.60: marinolic acid--CoA ligase

Class: Ligases (EC 6.-.-.-) > Forming carbon-sulfur bonds (EC 6.2.-.-) > Acid--thiol ligases (EC 6.2.1.-)
Reaction catalysed:
- ATP + a marinolic acid + CoA = AMP + diphosphate + a marinoloyl-CoA
- ATP + a pseudomonic acid + CoA = AMP + diphosphate + a pseudomonoyl-CoA
Rhea reactions: marinolate C + ATP + CoA = marinoloyl-CoA C + AMP + diphosphate (RHEA:59148); pseudomonate C + ATP + CoA = pseudomonoyl-CoA C + AMP + diphosphate (RHEA:59152)
Comments:
- The enzyme, characterized from the bacterium Pseudoalteromonas sp. SANK 73390, catalyzes the CoA acylation of pseudomonic and marinolic acids, as part of the biosynthesis of thiomarinols and related compounds.
Pathways recorded on its proteins:
- Antibiotic biosynthesis (1)

Swiss-Prot proteins (1 in 1 organisms):
- Pseudoalteromonas sp. (strain SANK 73390): tmlU (F8J3D9)
